Type: protein
Organism: Homo sapiens

Targets:
[this protein] up-regulates Inflammation (phenotype) (indirect). PMID 21304099
[this protein] up-regulates the activity of IL1R1 by binding. PMID 9565970, PMID 7964161
[this protein] increases the expression of MC1R by transcriptional regulation (indirect). PMID 9767234
[this protein] increases the expression of SERPINA3 by transcriptional regulation (indirect). PMID 11027208
[this protein] increases the expression of TNF by transcriptional regulation (indirect). PMID 19005488
[this protein] represses the expression of FBN1 by transcriptional regulation (indirect). PMID 9036927

Regulator: IL1A
Identifier: P01583
Protein name: Interleukin-1 alpha